Regulation of Hh signaling through the mRNA-cap-PKA axis
Capping Enzyme mRNA-cap/RNGTT Regulates Hedgehog Pathway Activity by Antagonizing Protein Kinase A. Ping Chen, et al. Sci Rep. 2017;7:2891. PMC5460166, F9

Regulation of Hh signaling through the mRNA-cap-PKA axis. mRNA-cap inhibits PKA activity to modulate the stability of Ci and Smo, thus affecting Hh pathway output.
